Reaction: D-glucono-1,5-lactone (MNXM1369177) + O2 (MNXM735438) = 2-Dehydro-D-glucono-1,5-lactone (MNXM34981) + H2O2 (MNXM732620)
Mass and charge balanced.

The same reaction in each source database:
- SABIO-RK: O2 + D-Glucono-1,5-lactone = H2O2 + 2-Dehydro-D-glucono-1,5-lactone

Names: pyranose oxidase
EC numbers: 1.1.3.10 (pyranose oxidase)
Source identifiers: SABIO-RK 10694
MetaNetX MNXR141434
